KEGG pathway: Glutathione metabolism

57 reactions in ModelSEED biochemistry, ordered through shared intermediates.

1. rxn00086 | glutathione:NADP+ oxidoreductase | NADP + 2 GSH <=> NADPH + H+ + Oxidized glutathione | EC 1.6.4.2, 1.8.1.7; dG'0 2.8 +/- 1.5 kcal/mol (openTECR)
2. rxn00824 | coenzyme A:glutathione-disulfide oxidoreductase | CoA + Oxidized glutathione <=> GSH + CoA-glutathione | EC 1.8.4.3; dG'0 -0.1 +/- 0.0 kcal/mol (openTECR)
3. rxn00090 | glutathione:oxygen oxidoreductase | O2 + 2 GSH => H2O2 + Oxidized glutathione | EC 1.8.3.3
4. rxn02800 | pyrimidodiazepine:glutathione-disulfide oxidoreductase | H2O + Oxidized glutathione + Pyrimidodiazepine <=> 2 GSH + 6-Pyruvoyltetrahydropterin | EC 1.5.4.1; dG'0 11.5 +/- 0.7 kcal/mol (eQuilibrator)
5. rxn00198 | Isocitrate:NADP+ oxidoreductase (decarboxylating) | NADP + Isocitrate <=> NADPH + CO2 + 2-Oxoglutarate | EC 1.1.1.42
6. rxn15022 | Isocitrate:NADP+ oxidoreductase (decarboxylating) | NADP + D-threo-Isocitric acid <=> NADPH + CO2 + 2-Oxoglutarate | EC 1.1.1.42
7. rxn15023 | Isocitrate:NADP+ oxidoreductase (decarboxylating) | NADP + D-erythro-Isocitric acid <=> NADPH + CO2 + 2-Oxoglutarate | EC 1.1.1.42
8. rxn00205 | glutathione:hydrogen-peroxide oxidoreductase | H2O2 + 2 GSH => 2 H2O + Oxidized glutathione | EC 1.11.1.9
9. rxn06527 | glutathione:protein-disulfide oxidoreductase | Oxidized glutathione + Protein dithiol <=> 2 GSH + Protein disulfide | EC 1.8.4.2
10. rxn00350 | glutathione gamma-glutamylaminopeptidase | H2O + GSH <=> L-Glutamate + Cys-Gly | EC 2.3.2.2, 3.4.19.13; dG'0 -3.2 +/- 0.7 kcal/mol (eQuilibrator)
11. rxn00646 | L-glutamate:L-cysteine gamma-ligase (ADP-forming) | ATP + L-Glutamate + L-Cysteine => ADP + Phosphate + H+ + gamma-Glutamylcysteine | EC 6.3.2.2
12. rxn00351 | gamma-L-glutamyl-L-cysteine:glycine ligase (ADP-forming) | ATP + Glycine + gamma-Glutamylcysteine => ADP + Phosphate + GSH + H+ | EC 6.3.2.3; dG'0 -4.1 +/- 0.7 kcal/mol (eQuilibrator)
13. rxn00470 | L-ornithine carboxy-lyase (putrescine-forming) | Ornithine + H+ => CO2 + Putrescine | EC 4.1.1.17
14. rxn01406 | S-adenosylmethioninamine:putrescine 3-aminopropyltransferase | Putrescine + S-Adenosylmethioninamine => H+ + 5-Methylthioadenosine + Spermidine | EC 2.5.1.16
15. rxn01403 | gamma-L-glutamyl-L-cysteinyl-glycine:spermidine ligase (ADP-forming) | ATP + GSH + Spermidine => ADP + Phosphate + H+ + Glutathionylspermidine | EC 6.3.1.8, 6.3.1.9; dG'0 -3.6 +/- 0.6 kcal/mol (eQuilibrator)
16. rxn01404 | gamma-L-glutamyl-L-cysteinyl-glycine:spermidine amidase | H2O + Glutathionylspermidine <=> GSH + Spermidine | EC 3.5.1.-, 3.5.1.78; dG'0 -2.7 +/- 0.6 kcal/mol (eQuilibrator)
17. rxn02061 | S-adenosylmethioninamine:spermidine 3-aminopropyltransferase | Spermidine + S-Adenosylmethioninamine => H+ + 5-Methylthioadenosine + Spermine | EC 2.5.1.16, 2.5.1.22
18. rxn12042 | glutathione:spermine ligase (ADP-forming) | ATP + GSH + Spermine => ADP + Phosphate + H+ + Glutathionylspermine | EC 6.3.1.9; dG'0 -3.2 +/- 0.6 kcal/mol (eQuilibrator)
19. rxn12043 | glutathione:glutathionylspermine ligase (ADP-forming) | ATP + GSH + Glutathionylspermine => ADP + Phosphate + H+ + Bis(glutathionyl)spermine | EC 6.3.1.9; dG'0 -3.6 +/- 0.6 kcal/mol (eQuilibrator)
20. rxn12046 | bis(glutathionyl)spermine:NADP+ oxidoreductase | NADP + Bis(glutathionyl)spermine <=> NADPH + H+ + Bis(glutathionyl)spermine disulfide | EC 1.8.1.12
21. rxn00822 | Glutathione:cystine oxidoreductase | 2 GSH + Cystine <=> Oxidized glutathione + 2 Cysteine | EC 1.8.4.4; dG'0 -0.7 +/- 0.6 kcal/mol (eQuilibrator)
22. rxn06564 | [xanthine-dehydrogenase]:glutathione-disulfide S-oxidoreductase | Oxidized glutathione + [Xanthine dehydrogenase] <=> 2 GSH + [Xanthine oxidase] | EC 1.8.4.7
23. rxn00956 | glutathione:homocystine oxidoreductase | 2 GSH + Homocystine <=> Oxidized glutathione + 2 Homocysteine | EC 1.8.4.1
24. rxn39282 | glutathione:homocystine oxidoreductase | 2 GSH + Homocystine <=> Oxidized glutathione + 2 Homocysteine | dG'0 -0.7 +/- 0.6 kcal/mol (eQuilibrator)
25. rxn00821 | glutathione:dehydroascorbate oxidoreductase | 2 GSH + Dehydroascorbate <=> L-Ascorbate + H+ + Oxidized glutathione | EC 1.8.5.1
26. rxn00444 | L-ascorbate:hydrogen-peroxide oxidoreductase | H2O2 + L-Ascorbate + H+ => 2 H2O + Dehydroascorbate | EC 1.11.1.11
27. rxn12048 | R08358 | Dehydroascorbate + TSH <=> L-Ascorbate + H+ + TSST
28. rxn12054 | 2'-deoxyribonucleoside-diphosphate:trypanothione-disulfide 2'-oxidoreductase | H2O + TSST + 2'-Deoxyribonucleoside diphosphate <=> TSH + Ribonucleoside diphosphate | EC 1.17.4.1
29. rxn02705 | trypanathione:NADP+ oxidoreductase | NADP + TSH <=> NADPH + H+ + TSST | EC 1.8.1.12
30. rxn01115 | 6-phospho-D-gluconate:NADP+ 2-oxidoreductase (decarboxylating) | NADP + 6-Phospho-D-gluconate <=> NADPH + CO2 + D-Ribulose5-phosphate | EC 1.1.1.351, 1.1.1.44
31. rxn01475 | 6-phospho-D-gluconate:NADP+ 2-oxidoreductase | NADP + 6-Phospho-D-gluconate <=> NADPH + H+ + 6-Phospho-2-dehydro-D-gluconate | EC 1.1.1.43; dG'0 3.5 +/- 1.5 kcal/mol (dGPredictor)
32. rxn01975 | beta-D-Glucose-6-phosphate:NADP+ 1-oxoreductase | NADP + beta-D-Glucose 6-phosphate <=> NADPH + H+ + 6-phospho-D-glucono-1-5-lactone | EC 1.1.1.49; dG'0 -1.0 +/- 1.1 kcal/mol (openTECR)
33. rxn06060 | Thiosulfate:thiol sulfurtransferase | 2 GSH + H2S2O3 => H+ + Sulfite + Oxidized glutathione + H2S | EC 2.8.1.3
34. rxn06330 | glutathione:lipid-hydroperoxide oxidoreductase | 2 GSH + Lipid hydroperoxide <=> 2 H2O + Oxidized glutathione + Lipid | EC 1.11.1.12
35. rxn06401 | RX:glutathione R-transferase | GSH + RX <=> HX + R-S-Glutathione | EC 2.5.1.18
36. rxn11997 | (5-Glutamyl)-peptide:amino-acid 5-glutamyltransferase | H2O + R-S-Glutathione <=> L-Glutamate + R-S-Cysteinylglycine | EC 2.3.2.2
37. rxn12003 | R04951 | H2O + R-S-Cysteinylglycine <=> Glycine + R-S-Alanine | EC 3.4.11.1, 3.4.11.2, 3.4.11.23, 3.4.11.5, 3.4.13.-
38. rxn06626 | Acetyl-CoA:S-substituted L-cysteine N-acetyltransferase | Acetyl-CoA + R-S-Alanine <=> CoA + H+ + Mercapturic acid | EC 2.3.1.80
39. rxn11967 | glutathione:insulin oxidoreductase | 2 GSH + Insulin <=> Oxidized glutathione + Reduced insulin | EC 1.8.4.2
40. rxn12049 | S-adenosylmethioninamine:cadaverine 3-aminopropyltransferase | S-Adenosylmethioninamine + Cadaverine => H+ + 5-Methylthioadenosine + Aminopropylcadaverine | EC 2.5.1.16
41. rxn12044 | glutathione:aminopropylcadaverine ligase (ADP-forming) | ATP + GSH + Aminopropylcadaverine => ADP + Phosphate + H+ + Glutathionylaminopropylcadaverine | EC 6.3.1.9; dG'0 -3.6 +/- 0.6 kcal/mol (eQuilibrator)
42. rxn12045 | glutathione:glutathionylaminopropylcadaverine ligase (ADP-forming) | ATP + GSH + Glutathionylaminopropylcadaverine => ADP + Phosphate + H+ + Homotrypanothione | EC 6.3.1.9; dG'0 -4.0 +/- 0.6 kcal/mol (eQuilibrator)
43. rxn12041 | glutathione:glutathionylaminopropylcadaverine amidase | H2O + Homotrypanothione <=> GSH + Glutathionylaminopropylcadaverine | EC 3.5.1.-; dG'0 -2.3 +/- 0.6 kcal/mol (eQuilibrator)
44. rxn39402 | RX:glutathione R-transferase | GSH + RX <=> H+ + Halide + R-S-Glutathione
45. rxn00186 | 5-oxo-L-proline amidohydrolase (ATP-hydrolysing) | 2 H2O + ATP + 5-Oxoproline <=> ADP + Phosphate + L-Glutamate + H+ | EC 3.5.2.9
46. rxn00650 | L-cysteinylglycine dipeptidase | H2O + Cys-Gly <=> Glycine + L-Cysteine | EC 3.4.11.1, 3.4.11.2, 3.4.11.23, 3.4.13.-, 3.4.13.18
47. rxn01980 | gamma-glutamylcysteine:NADP+ oxidoreductase | NADP + 2 gamma-Glutamylcysteine <=> NADPH + H+ + Bis-gamma-glutamylcystine | EC 1.8.1.13; dG'0 3.1 +/- 1.5 kcal/mol (dGPredictor)
48. rxn01981 | (5-L-Glutamyl)-L-amino-acid 5-glutamyltransferase (cyclizing) | gamma-Glutamylcysteine <=> L-Cysteine + 5-Oxoproline | EC 2.3.2.4
49. rxn02706 | glutathionylspermidine:glutathione ligase (ADP-forming) | ATP + GSH + Glutathionylspermidine => ADP + Phosphate + H+ + TSH | EC 6.3.1.9; dG'0 -4.0 +/- 0.6 kcal/mol (eQuilibrator)
50. rxn12040 | glutathione:glutathionylspermidine amidase | H2O + TSH <=> GSH + Glutathionylspermidine | EC 3.5.1.-; dG'0 -2.3 +/- 0.6 kcal/mol (eQuilibrator)
51. rxn05952 | glutathione:L-amino-acid 5-glutamyltransferase | GSH + L-Amino acid <=> Cys-Gly + (5-L-Glutamyl)-L-amino acid | EC 2.3.2.2
52. rxn06472 | (5-L-Glutamyl)-L-amino-acid 5-glutamyltransferase (cyclizing) | (5-L-Glutamyl)-L-amino acid <=> 5-Oxoproline + L-Amino acid | EC 2.3.2.4
53. rxn12047 | homotrypanothione:NADP+ oxidoreductase | NADP + Homotrypanothione <=> NADPH + H+ + Homotrypanothione disulfide | EC 1.8.1.12
54. rxn12050 | tryparedoxin:hydroperoxide oxidoreductase | 2 H+ + ROOH + Tryparedoxin <=> H2O + ROH + Tryparedoxin disulfide | EC 1.11.1.-, 1.11.1.15
55. rxn12051 | R08361 | TSH + Tryparedoxin disulfide <=> 2 H+ + TSST + Tryparedoxin
56. rxn12052 | trypanothione:hydroperoxide oxidoreductase | TSH + ROOH <=> H2O + TSST + ROH | EC 1.11.1.15
57. rxn12053 | 2'-deoxyribonucleoside-diphosphate:tryparedoxin-disulfide 2'-oxidoreductase | H2O + 2'-Deoxyribonucleoside diphosphate + Tryparedoxin disulfide <=> 2 H+ + Ribonucleoside diphosphate + Tryparedoxin | EC 1.17.4.1